Fatty acid biosynthesis in Coxiella burnetii (strain CbuK_Q154) (Coxiella burnetii (strain Q154))

Class: Lipid metabolism

Member: Beta-ketoacyl-[acyl-carrier-protein] synthase III, gene fabH (CbuK_1367), UniProt B6J8E5, EC 2.3.1.180
  malonyl-[ACP] + acetyl-CoA + H(+) = 3-oxobutanoyl-[ACP] + CO2 + CoA [RHEA:12080]
  Location: Cytoplasm
  Evidence for the pathway: by sequence model
Member: Enoyl-[acyl-carrier-protein] reductase [NADH], gene fabV (CbuK_0462), UniProt B6J5G0, EC 1.3.1.9
  a 2,3-saturated acyl-[ACP] + NAD(+) = a (2E)-enoyl-[ACP] + NADH + H(+) [RHEA:10240]
  Function: Involved in the final reduction of the elongation cycle of fatty acid synthesis (FAS II). Catalyzes the reduction of a carbon-carbon double bond in an enoyl moiety that is covalently linked to an acyl carrier protein (ACP).
  Evidence for the pathway: by sequence model
